Illustration of physiologic effects of genetic variants based on molecular systems commonly studied in systems biology
A systems view of genetics in chronic kidney disease. Benjamin J. Keller, et al. Kidney Int. ;81(1):14-21. PMC4224965, F1

Illustration of physiologic effects of genetic variants based on molecular systems commonly studied in systems biology. Groups of variants (a) directly affect regulatory (b) and proteomic (signaling) (c) machinery of the cell, leading to disruption in a metabolic pathway (d) that ultimately leads to a clinical trait (e) and the renal disease phenotype (f). Shown is a group of regulatory and non-synonymous SNPs and their effect: SNP A lies in the promoter region of a gene, modifying the binding characteristics of a transcription factor; similarly B modifies an enhancer or repressor for another gene; and C and D are non-synonymous, with C having an indirect regulatory effect because of its role as a transcription factor. The layers illustrate that different groups of variants may affect different parts of cellular physiology, but ultimately impact the same phenotype.

Candidate Homo sapiens genes, from OCR of the figure and alias matching: ACR, EAF2, RAPGEF5
